Pathway: riboflavin biosynthesis
Organism: Synechocystis sp. (strain ATCC 27184 / PCC 6803 / Kazusa)

Class: Cofactor biosynthesis

Sub-pathway: 2-hydroxy-3-oxobutyl phosphate from D-ribulose 5-phosphate
Step 1 of 1: Riboflavin biosynthesis protein RibBA, gene ribBA (sll1894), UniProt P74104, EC 4.1.99.12, 3.5.4.25
  D-ribulose 5-phosphate = (2S)-2-hydroxy-3-oxobutyl phosphate + formate + H(+) [RHEA:18457]
  GTP + 4 H2O = 2,5-diamino-6-hydroxy-4-(5-phosphoribosylamino)-pyrimidine + formate + 2 phosphate + 3 H(+) [RHEA:23704]
  Cofactors: Mg(2+), Mn(2+), Zn(2+)

Sub-pathway: 5-amino-6-(D-ribitylamino)uracil from GTP
Step 1 of 4: Riboflavin biosynthesis protein RibBA, gene ribBA (sll1894), UniProt P74104, EC 4.1.99.12, 3.5.4.25
  D-ribulose 5-phosphate = (2S)-2-hydroxy-3-oxobutyl phosphate + formate + H(+) [RHEA:18457]
  GTP + 4 H2O = 2,5-diamino-6-hydroxy-4-(5-phosphoribosylamino)-pyrimidine + formate + 2 phosphate + 3 H(+) [RHEA:23704]
  Cofactors: Mg(2+), Mn(2+), Zn(2+)
Step 2 of 4: Riboflavin biosynthesis protein RibD, gene ribD (slr0066), UniProt Q55158, EC 3.5.4.26, 1.1.1.193
  2,5-diamino-6-hydroxy-4-(5-phosphoribosylamino)-pyrimidine + H2O + H(+) = 5-amino-6-(5-phospho-D-ribosylamino)uracil + NH4(+) [RHEA:21868]
  5-amino-6-(5-phospho-D-ribitylamino)uracil + NADP(+) = 5-amino-6-(5-phospho-D-ribosylamino)uracil + NADPH + H(+) [RHEA:17845]
  Cofactors: Zn(2+)
Step 3 of 4: Riboflavin biosynthesis protein RibD, gene ribD (slr0066), UniProt Q55158, EC 3.5.4.26, 1.1.1.193
  2,5-diamino-6-hydroxy-4-(5-phosphoribosylamino)-pyrimidine + H2O + H(+) = 5-amino-6-(5-phospho-D-ribosylamino)uracil + NH4(+) [RHEA:21868]
  5-amino-6-(5-phospho-D-ribitylamino)uracil + NADP(+) = 5-amino-6-(5-phospho-D-ribosylamino)uracil + NADPH + H(+) [RHEA:17845]
  Cofactors: Zn(2+)
  Function: Converts 2,5-diamino-6-(ribosylamino)-4(3h)-pyrimidinone 5'-phosphate into 5-amino-6-(ribosylamino)-2,4(1h,3h)-pyrimidinedione 5'-phosphate.

Sub-pathway: riboflavin from 2-hydroxy-3-oxobutyl phosphate and 5-amino-6-(D-ribitylamino)uracil
Step 1 of 2: 6,7-dimethyl-8-ribityllumazine synthase, gene ribH (sll1282), UniProt P73527, EC 2.5.1.78
  (2S)-2-hydroxy-3-oxobutyl phosphate + 5-amino-6-(D-ribitylamino)uracil = 6,7-dimethyl-8-(1-D-ribityl)lumazine + phosphate + 2 H2O + H(+) [RHEA:26152]
  Function: Catalyzes the formation of 6,7-dimethyl-8-ribityllumazine by condensation of 5-amino-6-(D-ribitylamino)uracil with 3,4-dihydroxy-2-butanone 4-phosphate. This is the penultimate step in the biosynthesis of riboflavin.
  Evidence for the pathway: by sequence model
